One subsystem of OptFlux repository model iCce806, a genome-scale metabolic model of an organism that the file does not name: 3 reactions and 7 genes.

1. Bidirectional hydrogenase nad nadh, EC 1.12.1.2
   H2 + Nicotinamide adenine dinucleotide <=> H+ + Nicotinamide adenine dinucleotide reduced  (cytosol)
   Genes: cce_2316 and cce_2315 and cce_2317 and cce_2319 and cce_2318

2. Bidirectional Hydrogenase nadp nadph, EC 1.12.1.2
   H2 + Nicotinamide adenine dinucleotide phosphate <=> H+ + Nicotinamide adenine dinucleotide phosphate reduced  (cytosol)
   Genes: cce_2316 and cce_2315 and cce_2317 and cce_2319 and cce_2318

3. Uptake_Hydrogenase, EC 1.12.1.2
   2 ferredoxin oxidixed form 2Fe 2S type + H2 => 2 ferredoxin reduced form 2Fe 2S type + 2 H+  (cytosol)
   Genes: cce_1064 and cce_1063

Genes: cce_2316, cce_2315, cce_2317, cce_2319, cce_2318, cce_1064, cce_1063

Subsystem: Hydrogen Metabolism